Reaction: H2O + Lys-Tyr <-> Tyrosine + Lysine (SABIO-RK)

Lactococcus lactis subsp. cremoris: Dipeptidases (EC 3.4.13), pepV (Q84BV1). Source: Characterization and kinetic analysis of enzyme-substrate recognition by three recombinant lactococcal PepVs (PMID 16962986).
  H2O + Lys-Tyr => Tyrosine + Lysine; rate law Michaelis-Menten; recombinant; pH 7.5, 37 °C; kcat 198 ± 9 s^-1, Km(Lys-Tyr) 0.00353 ± 0.0003 M, kcat/Km(Lys-Tyr) 5.62e+04 M^-1 s^-1
Lactococcus lactis subsp. hordniae: Dipeptidases (EC 3.4.13), pepV (Q84BU9). Source: Characterization and kinetic analysis of enzyme-substrate recognition by three recombinant lactococcal PepVs (PMID 16962986).
  Lys-Tyr + H2O => Lysine + Tyrosine; rate law Michaelis-Menten; recombinant; pH 7.5, 37 °C; Km(Lys-Tyr) 0.00422 ± 0.00026 M, kcat/Km(Lys-Tyr) 6.53e+04 M^-1 s^-1, kcat 276 ± 9 s^-1
Lactococcus lactis subsp. lactis bv. Diacetylactis: Dipeptidases (EC 3.4.13), pepV (Q83U23). Source: Characterization and kinetic analysis of enzyme-substrate recognition by three recombinant lactococcal PepVs (PMID 16962986).
  Lys-Tyr + H2O => Lysine + Tyrosine; rate law Michaelis-Menten; recombinant; pH 7.5, 37 °C; Km(Lys-Tyr) 0.00428 ± 0.00026 M, kcat/Km(Lys-Tyr) 5.2e+04 M^-1 s^-1, kcat 223 ± 7 s^-1